# ATP-binding cassette, subfamily A (ABC1), member 10
KEGG ortholog K05652
Symbol: ABCA10

[Pathways]
* ABC transporters (map02010)

[Functional classification]
* KEGG Orthology (KO) > Brite Hierarchies > Protein families: signaling and cellular processes > Transporters
* Transporters > ABC transporters, eukaryotic type > ABCA (ABC1) subfamily > ABCA5, 6, 8, 9, 10 subgroups

[Genes in model organisms]
* Homo sapiens (human): ABCA10

[Cross-references]
* TC: 3.A.1.211

[References]
* Wenzel JJ et al. ABCA10, a novel cholesterol-regulated ABCA6-like ABC transporter. Biochem Biophys Res Commun 306:1089-98 (2003) doi:10.1016/s0006-291x(03)01097-0
